MSS51 (SGD:S000004193)
GO-CAM causal activity model. Organism: Saccharomyces cerevisiae S288C.

Annotated activities:
- MSS51 acts in positive regulation of mitochondrial translation [genetic interaction: PMID 15306853]
- MSS51 acts in mitochondrial respiratory chain complex IV assembly [mutant phenotype: PMID 15306853]
- MSS51 has translation regulator activity [mutant phenotype: PMID 19710419]
Other statements:
- MSS51 (located in mitochondrion) [high throughput direct assay: PMID 24769239]